Cell surface adenylate kinase activity regulates the F(1)-ATPase/P2Y (13)-mediated HDL endocytosis pathway on human hepatocytes
Cell surface adenylate kinase activity regulates the F(1)-ATPase/P2Y (13)-mediated HDL endocytosis pathway on human hepatocytes. Aurélie C.S. Fabre, et al. Cell Mol Life Sci. ;63(23):2829-2837. PMC2020515, F7

Cell surface adenylate kinase (AK) activity down-regulates an SR-BI-independent holo-HDL particles endocytosis pathway by consuming the ADP generated by the ecto-F1ATPase. This process depends on the balance between the AK activity that removes extracellular ADP and the ecto-F1ATPase that synthesizes ADP. Activation of ADP synthesis by apoA-l unbalances the pathway and increases HDL endocytosis when required. CE: cholesterol ester.
